MNXR192927: reaction in the MetaNetX namespace

Reaction: 1-aminoethenylphosphonate (MNXM1132206) + phosphate (MNXM9) = 1-amino-2-phosphorylethylphosphonate (MNXM9601)
Mass and charge balanced.
Compounds:
- 1-aminoethenylphosphonate (MNXM1132206; metacycM:CPD-22774), C2H5NO3P, charge -1, SMILES C=C(N)P(=O)([O-])O
- phosphate (MNXM9; chebi:43474), HO4P, charge -2, SMILES [H]OP(=O)([O-])[O-]
- 1-amino-2-phosphorylethylphosphonate (MNXM9601; metacycM:CPD-12971), C2H6NO7P2, charge -3, SMILES [NH3+]C(COP(=O)([O-])[O-])P(=O)([O-])[O-]

The same reaction in each source database:
- MetaCyc RXN-21172: 1-amino-2-phosphorylethylphosphonate => 1-aminoethenylphosphonate + phosphate
